Text mining of the figure suggests these Homo sapiens genes: DHFR, MTR, MTHFR, CBS, BHMT

Caption: The one-carbon metabolism and DNA methylation. The Folate cycle: folic acid (supplement form) is reduced to dihydrofolate (DHF) and tetrahydrofolate (THF) by the enzyme dihydrofolate (DHFR). The carbon of serine is transferred to THF by serine hydroxyl-methyltransferase (SHMT), 5,10-methylene tetrahydrofolate (5,10-MeTHF) can be reduced to 5-methyl tetrahydrofolate (5-MTHR metabolised from food folate) by methylenetetrahydrofolate reductase (MTHFR) with vitamin B2 serving as a cofactor. The Methionine cycle: 5-MTHR serves as a methyl donor in the conversion of amino acid, homocysteine (Hcy) to methionine (Met), catalysed by methyltetrahydrofolate-homocysteine methyltransferase (MTR) and vitamin B12 serves as a cofactor. Alternatively, homocysteine can be remethylated by the enzyme betaine homocysteine methyltransferase (BHMT) and betaine, producing methionine and dimethylglycine (DMG). Betaine can be derived directly from the diet or converted from dietary choline. Methionine is metabolized to S-S-adenosylmethionine (SAM) by the enzyme methionine adenosyltranferase (MAT). SAM can also be converted to S-adenosylhomocysteine (SAH) by methyltransferase (MT). SAH is converted to homocysteine by S-adenosylhomocysteine hydrolase (AHCY). The Transulfuration pathway: Homocysteine can also be metabolized to cysteine via the actions of two vitamin B6-dependent enzymes cystathionine beta synthase (CBS) and cystathionine gamma lyase (CGL). DNA methylation: A family of enzymes called DNA methyltransferase (Dnmts) catalyses the transfer of methyl groups from SAM to DNA cytosine bases at the 5th carbon (5-mC). Active demethylation of 5-mC by ten-eleven translocation (TET) enzymes producing 5-hydromethylcytosine (5-HMC), then formylcytosine (5-FMC) and lastly 5-carboxylcytosine (5-CMC).
Paper: Methyl-Donor and Cofactor Nutrient Intakes in the First 2–3 Years and Global DNA Methylation at Age 4: A Prospective Cohort Study. Rachael M. Taylor, et al. Nutrients. 2018 Mar;10(3):273. PMC5872691, Figure 1
Pathway figure: One-carbon metabolism and DNA methylation
